Histidine transport ATP-binding protein hisP (hisP, PA2926)

Organism: Pseudomonas aeruginosa PAO1
Location: Cell inner membrane; Peripheral membrane protein
General function: Involved in nucleotide binding
Specific function: Part of the binding-protein-dependent transport system for histidine. Probably responsible for energy coupling to the transport system

Reactions:
L-Histidine + Adenosine triphosphate + Water => Adenosine diphosphate + Phosphate + Hydrogen ion + L-Histidine + ADP
L-Lysine + Adenosine triphosphate + Water => Adenosine diphosphate + Phosphate + Hydrogen ion + L-Lysine + ADP

Metabolites:
Adenosine triphosphate; ADP; Hydrogen ion; L-Arginine; L-Histidine; L-Lysine; Ornithine; Phosphate; Water

Gene Ontology:
Function: adenyl nucleotide binding; adenyl ribonucleotide binding; ATP binding; ATPase activity; binding; catalytic activity; hydrolase activity; hydrolase activity, acting on acid anhydrides; hydrolase activity, acting on acid anhydrides, in phosphorus-containing anhydrides; nucleoside binding; nucleoside-triphosphatase activity; nucleotide binding; purine nucleoside binding; pyrophosphatase activity